Biuret amidohydrolase
KEGG reaction R05562

Equation
Biuret + H2O <=> Urea + CO2 + Ammonia
